CTU2: pathway-derived functional interactions
Reactome functional interaction network. Organism: Homo sapiens.

CTU2 is functionally linked, without direction, to [same complex] CTU1, URM1.